Model of HROB function in homologous recombination
Control of homologous recombination by the HROB–MCM8–MCM9 pathway. Nicole Hustedt, et al. Genes Dev. 2019 Oct 1;33(19-20):1397-1415. PMC6771392, Figure 7

Model of HROB function in homologous recombination. HELQ and HROB–MCM8–MCM9 constitute two parallel pathways downstream from RAD51 filament formation. HROB interacts with the RPA complex and the MCM8–9 complex. HROB promotes MCM8–MCM9 localization to sites of homologous recombination. This may happen through the interaction of HROB with RPA on the displaced single strand of a displacement loop (D loop) after strand invasion. HROB may position MCM8–MCM9 correctly to facilitate bubble migration and thus DNA repair synthesis.

Candidate Homo sapiens genes, from OCR of the figure and alias matching: MCM8, MCM9, HROB, RAD51, HELQ
